Ehmt1: innate immunity interactions
Curated in InnateDB. Organism: Mus musculus.

- Ehmt1 interacts with Ccnd1 (physical association; Ccnd1 dna). chromatin immunoprecipitation assay, fibroblast, embryonic fibroblast cell line, PMID 21131967
- Ehmt1 interacts with Il6 (physical association; Il6 dna). chromatin immunoprecipitation assay, fibroblast, embryonic fibroblast cell line, PMID 21131967
- Ehmt1 interacts with Myc (physical association; Myc dna). chromatin immunoprecipitation assay, fibroblast, embryonic fibroblast cell line, PMID 21131967
- Ehmt1 interacts with Tnf (physical association; Tnf dna). chromatin immunoprecipitation assay, fibroblast, embryonic fibroblast cell line, PMID 21131967